Reaction: Histamine <-> Histamine (SABIO-RK)

Homo sapiens: enzyme, SLC22A2 (O15244). Source: Differential pharmacological in vitro properties of organic cation transporters and regional distribution in rat brain (PMID 16581093).
  - Histamine => Histamine
Homo sapiens: enzyme, SLC22A2 (O15244). Source: Identification of the endogenous key substrates of the human organic cation transporter OCT2 and their implication in function of dopaminergic neurons (PMID 17460754).
  - Histamine => Histamine; tissue kidney
Homo sapiens: enzyme, SLC22A2 (O15244). Source: Human neurons express the polyspecific cation transporter hOCT2, which translocates monoamine neurotransmitters, amantadine, and memantine (PMID 9687576).
  - Histamine => Histamine; tissue neuron
Homo sapiens: enzyme, SLC22A1 (O15245). Source: Amino acids in transmembrane helix 1 confer major functional differences between human and mouse orthologs of the polyspecific membrane transporter OCT1 (PMID 35469921).
  - Histamine => Histamine
Homo sapiens: enzyme, SLC22A3 (O75751). Source: Differential pharmacological in vitro properties of organic cation transporters and regional distribution in rat brain (PMID 16581093).
  - Histamine => Histamine
Mus musculus: enzyme, Slc22a1 (O08966). Source: Amino acids in transmembrane helix 1 confer major functional differences between human and mouse orthologs of the polyspecific membrane transporter OCT1 (PMID 35469921).
  - Histamine => Histamine
Rattus norvegicus: enzyme, Slc22a3 (O88446). Source: Differential pharmacological in vitro properties of organic cation transporters and regional distribution in rat brain (PMID 16581093).
  - Histamine => Histamine; tissue brain
Rattus norvegicus: enzyme, Slc22a1 (Q63089). Source: Interaction of cations, anions, and weak base quinine with rat renal cation transporter rOCT2 compared with rOCT1 (PMID 11502595).
  - Histamine => Histamine; tissue kidney
Rattus norvegicus: enzyme, Slc22a2 (Q9R0W2). Source: Interaction of cations, anions, and weak base quinine with rat renal cation transporter rOCT2 compared with rOCT1 (PMID 11502595).
  - Histamine => Histamine; tissue kidney
Rattus norvegicus: enzyme, Slc22a2 (Q9R0W2). Source: Differential pharmacological in vitro properties of organic cation transporters and regional distribution in rat brain (PMID 16581093).
  - Histamine => Histamine; tissue brain